coumarin
Cricetulus griseus, Comparative Toxicogenomics Database, MeSH C030123

Effects on cell and tissue processes:
- [[Phenobarbital co-treated with beta-Naphthoflavone] results in increased metabolism of coumarin] which results in increased cellular response to DNA damage stimulus, in Lung, Fibroblasts, Cell Line (PMID 30842367)
- [[Phenobarbital co-treated with beta-Naphthoflavone] results in increased metabolism of coumarin] which results in increased micronucleus organization, in Lung, Fibroblasts, Cell Line (PMID 30842367)
